TDRD12: pathway-derived functional interactions
Reactome functional interaction network. Organism: Homo sapiens.

TDRD12 is acted on by [activation] FKBP6, HSP90AA1.
TDRD12 is acted on by [catalysis] HENMT1.
TDRD12 is functionally linked, without direction, to [same complex, shared input] ASZ1, DDX4, MOV10L1, PIWIL2, TDRD1.
TDRD12 is functionally linked, without direction, to [shared input] MAEL, PIWIL4, TDRD9, TDRKH.